Reaction: acetyl-CoA (MNXM1104266) + CO2 (MNXM13) + NADPH (MNXM738702) = 3-oxopropanoate (MNXM1368841) + NADP(+) (MNXM5) + CoA (MNXM727276)
Mass and charge balanced.

The same reaction in each source database:
- KEGG: 3-Oxopropanoate + CoA + NADP+ <=> Acetyl-CoA + CO2 + NADPH + H+
- MetaCyc: 3-oxopropanoate + coenzyme A + NADP+ = acetyl-CoA + CO2 + NADPH
- Rhea: 3-oxopropanoate + NADP(+) + CoA = acetyl-CoA + CO2 + NADPH
- ModelSEED: NADP + CoA + 3-Oxopropanoate = NADPH + CO2 + Acetyl-CoA
- VMH: Nicotinamide adenine dinucleotide phosphate + Coenzyme A + 3-oxopropanoate => Nicotinamide adenine dinucleotide phosphate - reduced + Carbon dioxide + Acetyl-CoA

Names: 3-oxopropanoate:NADP+ oxidoreductase (decarboxylating, CoA-acetylating); Malonate-semialdehyde dehydrogenase (acetylating); 3-Oxopropanoate:NADP+ oxidoreductase (decarboxylating, CoA-acetylating); 3-Oxopropanoate:NADP+ oxidoreductase (decarboxylating,; CoA-acetylating); R00706; RXN-9958.m.araexp.NADP_NADPH; malonate-semialdehyde dehydrogenase (acetylating)
EC numbers: 1.2.1; 1.2.1.18 (malonate-semialdehyde dehydrogenase (acetylating))
Source identifiers: KEGG R00706, MetaCyc 1.2.1.18-RXN, Rhea 22988, ModelSEED rxn00502, ModelSEED rxn37807, VMH MMSAD4i
MetaNetX MNXR106650
